L-methionine biosynthesis via salvage pathway in Fervidobacterium nodosum (strain ATCC 35602 / DSM 5306 / Rt17-B1)

Class: Amino-acid biosynthesis

Sub-pathway: L-methionine from S-methyl-5-thio-alpha-D-ribose 1-phosphate
Step 1 of 6: Methylthioribose-1-phosphate isomerase, gene mtnA (Fnod_1519), UniProt A7HN79, EC 5.3.1.23
  5-(methylsulfanyl)-alpha-D-ribose 1-phosphate = 5-(methylsulfanyl)-D-ribulose 1-phosphate [RHEA:19989]
  Evidence for the pathway: by sequence model
